An enzyme

## Reaction
  3'-phosphoadenylyl-sulfate + 12-hydroxyjasmonate = adenosine 3',5'-bisphosphate + 12-sulfooxyjasmonate

## Reactions in KEGG
  3'-Phosphoadenylyl sulfate + 12-Hydroxyjasmonate <=> Adenosine 3',5'-bisphosphate + 12-Sulfooxyjasmonate (R11796)

## Substrates
  3'-phosphoadenylyl-sulfate; 12-hydroxyjasmonate

## Products
  adenosine 3',5'-bisphosphate; 12-sulfooxyjasmonate

The enzyme described above: hydroxyjasmonate sulfotransferase
EC 2.8.2.39
Class: Transferases > Transferring sulfur-containing groups > Sulfotransferases
Systematic name: 3'-phosphoadenylyl-sulfate:12-hydroxyjasmonate sulfonotransferase
Also called: ST2A (gene name); 3'-phosphoadenylyl-sulfate:12-hydroxyjasmonate sulfotransferase

## Comment
  The enzyme, charaterized from the plant Arabidopsis thaliana, also acts on 11-hydroxyjasmonate.

## Orthologs
  hydroxyjasmonate sulfotransferase (ST2A, SOT15, K22312): Arabidopsis ST2B, ST2A

## History
  EC 2.8.2.39 created 2017

## References
  Gidda SK et al. Biochemical and molecular characterization of a hydroxyjasmonate sulfotransferase from Arabidopsis thaliana. J Biol Chem 278:17895-900 (2003) PMID:12637544
